Organism: Streptococcus mutans serotype c (strain ATCC 700610 / UA159)

Regulator: Arginine repressor, gene argR (SMU_2093), UniProt Q8DRW6
  Location: Cytoplasm
  Function: Regulates arginine biosynthesis genes.

Sub-pathway: L-ornithine and N-acetyl-L-glutamate from L-glutamate and N(2)-acetyl-L-ornithine (cyclic)
Step 1 of 1: Arginine biosynthesis bifunctional protein ArgJ, gene argJ (SMU_664), UniProt Q8DV45, EC 2.3.1.35, 2.3.1.1
  N(2)-acetyl-L-ornithine + L-glutamate = N-acetyl-L-glutamate + L-ornithine [RHEA:15349]
  L-glutamate + acetyl-CoA = N-acetyl-L-glutamate + CoA + H(+) [RHEA:24292]
  Location: Cytoplasm
  Evidence for the pathway: by sequence model

Sub-pathway: N(2)-acetyl-L-ornithine from L-glutamate
Step 1 of 4: Arginine biosynthesis bifunctional protein ArgJ, gene argJ (SMU_664), UniProt Q8DV45, EC 2.3.1.35, 2.3.1.1
  N(2)-acetyl-L-ornithine + L-glutamate = N-acetyl-L-glutamate + L-ornithine [RHEA:15349]
  L-glutamate + acetyl-CoA = N-acetyl-L-glutamate + CoA + H(+) [RHEA:24292]
  Location: Cytoplasm
  Evidence for the pathway: by sequence model
Step 2 of 4: Acetylglutamate kinase, gene argB (SMU_665), UniProt Q8DV44, EC 2.7.2.8
  N-acetyl-L-glutamate + ATP = N-acetyl-L-glutamyl 5-phosphate + ADP [RHEA:14629]
  Location: Cytoplasm
  Function: Catalyzes the ATP-dependent phosphorylation of N-acetyl-L-glutamate.
  Evidence for the pathway: by sequence model
Step 3 of 4: N-acetyl-gamma-glutamyl-phosphate reductase, gene argC (SMU_663), UniProt P59311, EC 1.2.1.38
  N-acetyl-L-glutamate 5-semialdehyde + phosphate + NADP(+) = N-acetyl-L-glutamyl 5-phosphate + NADPH + H(+) [RHEA:21588]
  Location: Cytoplasm
  Function: Catalyzes the NADPH-dependent reduction of N-acetyl-5-glutamyl phosphate to yield N-acetyl-L-glutamate 5-semialdehyde.
  Evidence for the pathway: by sequence model
Step 4 of 4: Acetylornithine aminotransferase, gene argD (SMU_666), UniProt Q59928, EC 2.6.1.11
  N(2)-acetyl-L-ornithine + 2-oxoglutarate = N-acetyl-L-glutamate 5-semialdehyde + L-glutamate [RHEA:18049]
  Cofactors: pyridoxal 5'-phosphate
  Location: Cytoplasm
  Evidence for the pathway: by sequence model

Sub-pathway: carbamoyl phosphate from bicarbonate
Step 1 of 1: Carbamoyl phosphate synthase small chain, gene carA (SMU_859), UniProt Q8DUP4, EC 6.3.5.5
  hydrogencarbonate + L-glutamine + 2 ATP + H2O = carbamoyl phosphate + L-glutamate + 2 ADP + phosphate + 2 H(+) [RHEA:18633]
  L-glutamine + H2O = L-glutamate + NH4(+) [RHEA:15889]
  Evidence for the pathway: by sequence model
Step 1 of 1: Carbamoyl phosphate synthase large chain, gene carB (SMU_860), UniProt Q8DUP3, EC 6.3.4.16, 6.3.5.5
  hydrogencarbonate + L-glutamine + 2 ATP + H2O = carbamoyl phosphate + L-glutamate + 2 ADP + phosphate + 2 H(+) [RHEA:18633]
  hydrogencarbonate + NH4(+) + 2 ATP = carbamoyl phosphate + 2 ADP + phosphate + 2 H(+) [RHEA:18029]
  Cofactors: Mg(2+), Mn(2+)
  Function: Large subunit of the glutamine-dependent carbamoyl phosphate synthetase (CPSase). CPSase catalyzes the formation of carbamoyl phosphate from the ammonia moiety of glutamine, carbonate, and phosphate donated by ATP, constituting the first step of 2 biosynthetic pathways, one leading to arginine and/or urea and the other to pyrimidine nucleotides. The large subunit (synthetase) binds the substrates ammonia (free or transferred from glutamine from the small subunit), hydrogencarbonate and ATP and carries out an ATP-coupled ligase reaction, activating hydrogencarbonate by forming carboxy phosphate which reacts with ammonia to form carbamoyl phosphate.
  Evidence for the pathway: by sequence model

Sub-pathway: L-arginine from L-ornithine and carbamoyl phosphate
Step 1 of 3: Ornithine carbamoyltransferase, gene argF (SMU_563), UniProt Q8DVC9, EC 2.1.3.3
  carbamoyl phosphate + L-ornithine = L-citrulline + phosphate + H(+) [RHEA:19513]
  Location: Cytoplasm
Step 2 of 3: Argininosuccinate synthase, gene argG (SMU_334), UniProt Q8CWZ0, EC 6.3.4.5
  L-citrulline + L-aspartate + ATP = 2-(N(omega)-L-arginino)succinate + AMP + diphosphate + H(+) [RHEA:10932]
  Location: Cytoplasm
  Evidence for the pathway: by sequence model
Step 3 of 3: Argininosuccinate lyase, gene argH (SMU_335), UniProt Q8DVX5, EC 4.3.2.1
  2-(N(omega)-L-arginino)succinate = fumarate + L-arginine [RHEA:24020]
  Location: Cytoplasm
  Evidence for the pathway: by sequence model

Pathway: L-arginine biosynthesis (amino-acid biosynthesis) in Streptococcus mutans serotype c (strain ATCC 700610 / UA159).
